One subsystem of OptFlux repository model iMH805_775, a genome-scale metabolic model of Saccharomyces cerevisiae: 23 reactions.

1. acyl carrier protein synthase, mitochondrial, EC 2.7.8.7
   CoA + H2O ⇌ 2 H+ + Pantetheine 4'-phosphate + Adenosine 3',5'-bisphosphate  (mitochondrion)

2. panthetheine-phosphate adenylyltransferase
   ATP + H+ + Pantetheine 4'-phosphate ⇌ Dephospho-CoA + Diphosphate  (mitochondrion)

3. dephospho-CoA kinase, mitochondrial
   ATP + Dephospho-CoA ⇌ ADP + CoA + H+  (mitochondrion)

4. 8-amino-7-oxononanoate synthase
   L-Alanine + H+ + Pimeloyl-CoA ⇌ 8-Amino-7-oxononanoate + CO2 + CoA  (cytoplasm)
   Evidence: PMID 16269718

5. adenosylmethionine-8-amino-7-oxononanoate transaminase, EC 2.6.1.62
   8-Amino-7-oxononanoate + S-Adenosyl-L-methionine ⇌ S-Adenosyl-4-methylthio-2-oxobutanoate + 7,8-Diaminononanoate  (cytoplasm)

6. dethiobiotin synthase, EC 6.3.3.3
   ATP + CO2 + 7,8-Diaminononanoate ⇌ ADP + Dethiobiotin + 3 H+ + Phosphate  (cytoplasm)

7. biotin synthase, EC 2.8.1.6
   Dethiobiotin + Sulfur ⇌ Biotin + 2 H+  (cytoplasm)

8. biotin-[acetyl-CoA-carboxylase] ligase, EC 6.3.4.9
   ATP + Biotin + H+ ⇌ Biotinyl-5'-AMP + Diphosphate  (cytoplasm)
   Evidence: PMID 9688262

9. CoA hydrolase (peroxisomal)
   CoA + H2O ⇌ 2 H+ + Pantetheine 4'-phosphate + Adenosine 3',5'-bisphosphate  (peroxisome)
   Evidence: PMID 10922370

10. 2-dehydropantoate 2-reductase, mitochondrial, EC 1.1.1.86
   2-Dehydropantoate + H+ + NADPH ⇌ NADP+ + (R)-Pantoate  (mitochondrion)

11. 3-methyl-2-oxobutanoate hydroxymethyltransferase, EC 2.1.2.11
   3-Methyl-2-oxobutanoate + H2O + 5,10-Methylenetetrahydrofolate ⇌ 2-Dehydropantoate + 5,6,7,8-Tetrahydrofolate  (cytoplasm)

12. 2-dehydropantoate 2-reductase, EC 1.1.1.169
   2-Dehydropantoate + H+ + NADPH ⇌ NADP+ + (R)-Pantoate  (cytoplasm)

13. pantothenate synthase, EC 6.3.2.1
   beta-Alanine + ATP + (R)-Pantoate ⇌ AMP + H+ + (R)-Pantothenate + Diphosphate  (cytoplasm)

14. pantothenate kinase, EC 2.7.1.33
   ATP + (R)-Pantothenate ⇌ D-4'-Phosphopantothenate + ADP + H+  (cytoplasm)

15. phosphopantothenate-cysteine ligase
   D-4'-Phosphopantothenate + CTP + L-Cysteine ⇌ N-((R)-4-Phosphopantothenoyl)-L-cysteine + CMP + H+ + Diphosphate  (cytoplasm)

16. phosphopantothenoylcysteine decarboxylase
   N-((R)-4-Phosphopantothenoyl)-L-cysteine + H+ ⇌ CO2 + Pantetheine 4'-phosphate  (cytoplasm)

17. pantetheine-phosphate adenylyltransferase
   ATP + H+ + Pantetheine 4'-phosphate ⇌ Dephospho-CoA + Diphosphate  (cytoplasm)

18. dephospho-CoA kinase
   ATP + Dephospho-CoA ⇌ ADP + CoA + H+  (cytoplasm)

19. poylamine oxidase, EC 1.5.3.11
   N1-Acetylspermine + H2O + O2 ⇌ N1-Acetylspermidine + 3-Aminopropanal + Hydrogen peroxide  (cytoplasm)
   Evidence: PMID 12670477

20. polyamine oxidase, EC 1.5.3.11
   N1-Acetylspermidine + H2O + O2 ⇌ 3-Aminopropanal + N-Acetylputrescine + Hydrogen peroxide  (cytoplasm)
   Evidence: PMID 12670477

21. aldehyde dehydrogenase (3-aminopropanal, NAD), EC 1.2.1.5
   3-Aminopropanal + H2O + NAD+ ⇌ beta-Alanine + 2 H+ + NADH  (cytoplasm)
   Evidence: PMID 12586697

22. aldehyde dehydrogenase (3-aminopropanal, NAD), EC 1.2.1.5
   3-Aminopropanal + H2O + NAD+ ⇌ beta-Alanine + 2 H+ + NADH  (cytoplasm)
   Evidence: PMID 12586697

23. poylamine oxidase, EC 1.5.3.11
   H2O + O2 + Spermine ⇌ 3-Aminopropanal + Hydrogen peroxide + Spermidine  (cytoplasm)
   Evidence: PMID 12670477

Subsystem: Pantothenate and CoA Biosynthesis